Pathway: L-tryptophan biosynthesis
Organism: Caldicellulosiruptor bescii (strain ATCC BAA-1888 / DSM 6725 / KCTC 15123 / Z-1320) (Anaerocellum thermophilum)

Class: Amino-acid biosynthesis

Sub-pathway: L-tryptophan from chorismate
Step 2 of 5: Anthranilate phosphoribosyltransferase, gene trpD (Athe_1694), UniProt B9MKD0, EC 2.4.2.18
  N-(5-phospho-beta-D-ribosyl)anthranilate + diphosphate = 5-phospho-alpha-D-ribose 1-diphosphate + anthranilate [RHEA:11768]
  Cofactors: Mg(2+)
  Evidence for the pathway: by sequence model
Step 5 of 5: Tryptophan synthase alpha chain, gene trpA (Athe_1690), UniProt B9MKC6, EC 4.2.1.20
  (1S,2R)-1-C-(indol-3-yl)glycerol 3-phosphate + L-serine = D-glyceraldehyde 3-phosphate + L-tryptophan + H2O [RHEA:10532]
  Evidence for the pathway: by sequence model
